Caption: a Parameter selection interface, and log output interface; b The synthesis pathway and enzyme active site display interface of the platform
Paper: A virtual platform for automated hybrid organic-enzymatic synthesis planning. Xiaorui Wang, et al. Nat Commun. 2025;16(NA). PMC12686493, F2
Pathway figure: Platform’s interface
